Regulon: RutR3 regulon
Species: Pseudomonas mendocina ymp
Database: RegPrecise 3
Biological process: Pyrimidine utilization
Effector: Uracil
Regulator family: TetR
Regulator locus tag: Pmen_2767
Regulog: RutR3 - Pseudomonadaceae
Regulator type: Transcription factor
Regulation mode: repressor
Size: 6 genes in 3 operons
Method: comparative genomics reconstruction; positions are relative to the first gene's start codon

Regulated operons:
- rutR3. Site: ATTTGACTCAAGAGTCAGAT at -119 (score 5.2). Genes: rutR3 (Pmen_2767): Transcriptional regulator RutR of pyrimidine catabolism, TetR family.
- xdhA-xdhB-xdhC-guaD. Sites: AGCTGACCACAGGGTCAAAT at -146 (score 4.6); TGTTGACCCAAAAGTCAGAA at -123 (score 5.9). Genes: xdhA (Pmen_2751): Xanthine dehydrogenase, iron-sulfur cluster and FAD-binding subunit A (1.17.1.4); xdhB (Pmen_2752): Xanthine dehydrogenase, molybdenum binding subunit (EC 1.17.1.4); xdhC (Pmen_2753): XdhC protein (assists in molybdopterin insertion into xanthine dehydrogenase); guaD (Pmen_2754): Guanine deaminase (EC 3.5.4.3).
- pbuT. Site: TCTTGACCGCTCGGTCAACA at -123 (score 4.5). Genes: pbuT (Pmen_2756): Xanthine/uracil permease.
